Text mining of the figure suggests these Homo sapiens genes: SUCNR1, HK2, LDHA, TF, IRF3, ARG1, CGAS

Caption: Integrated network linking NET-derived signals to macrophage polarization, metabolic amplification, immune suppression, and therapeutic targets. NETs release mitochondrial DNA (mtDNA) and mitochondrial ROS (mtROS), initiating inflammatory signaling. Extracellular mtDNA activates the cGAS–STING–IRF3/NF-κB pathway in macrophages, driving M1 polarization with increased IL-6, IL-12, and PD-L1 expression. Succinate–SUCNR1 signaling and enhanced glycolysis (HK2, LDHA, PKM2) promote M2 polarization and ARG1-dependent fibrotic activity. A central metabolic–oxidative loop, governed by the HIF-1α/PKM2 axis and MPTP opening, amplifies mtROS production. On the immune-suppressive axis, CD39+ double-negative T cells generate adenosine that activates A2AR on CD8+ T cells, reducing granzyme B and IFN-γ. Liver sinusoidal endothelial cells (HSECs) upregulate PD-L1 via cGAS–STING, forming a combined physical and biochemical barrier to cytotoxic T-cell activity. Therapeutic interventions—PD-L1 blockade, A2AR antagonists, and metabolic inhibitors targeting succinate or HK2—partially reverse NET-driven T-cell exhaustion by disrupting key immune–metabolic nodes
Paper: Bimodal regulation and precision therapy of neutrophil extracellular traps in liver ischemia-reperfusion injury: recent advances. Peng An, et al. Front Immunol. 2026 Feb 26;17(NA). PMC12979112, F2
Pathway figure: Integrated network linking NET-derived signals to macrophage polarization, metabolic amplification, immune suppression, and therapeutic targets
